Organism: Homo sapiens
Category: Drug Action

Compounds and other labels in the diagram
Caspofungin

Pathway: Caspofungin Drug Metabolism Action Pathway (PW144639)